A compound

[Properties]
Formula: C4H9O7P
Exact mass: 200.0086
Mol weight: 200.08

The compound described above: L-Erythrulose 4-phosphate
KEGG compound C21286

[Cross-references]
PubChem: 318172266
